Relations of Homo sapiens LINC01736 in Comparative Toxicogenomics Database, through Pathway Commons

LINC01736 is affected by S-(1,2-dichlorovinyl)-L-cysteine [PMID 35811015]; lipopolysaccharide [PMID 35811015].